MCL1: innate immunity interactions
Curated in InnateDB. Organism: Homo sapiens.

Cleavage reaction involving CASP3 and MCL1 (protein cleavage; CASP3 as enzyme, MCL1 as enzyme target). protease assay, T cell, T-lymphocyte cell line, PMID 15014070
Cleavage reaction involving GZMB and MCL1 (protein cleavage; GZMB as enzyme, MCL1 as enzyme target). protease assay, T cell, T-lymphocyte cell line, PMID 15014070
GSK3B interacts with MCL1 (physical association). coimmunoprecipitation, epithelial cell, breast adenocarcinoma cell line, PMID 17387146
IKZF1 interacts with MCL1 (physical association; MCL1 dna). chromatin immunoprecipitation assay, B cell, B-lymphoblastoid cell line, PMID 24522918
MCL1 interacts with BAX (physical association). coimmunoprecipitation, neutrophil, blood, PMID 14766748; anti tag coimmunoprecipitation, PMID 18981409; affinity chromatography technology, PMID 19148187; affinity chromatography technology, PMID 21566062
MCL1 interacts with BCL2L11 (physical association). anti bait coimmunoprecipitation, PMID 17525735; coimmunoprecipitation, T cell, T-lymphocyte cell line, PMID 15014070; affinity chromatography technology, PMID 15694340; affinity chromatography technology, PMID 20074640; affinity chromatography technology, PMID 19622586; anti tag coimmunoprecipitation, PMID 16213503; affinity chromatography technology, PMID 19148187; affinity chromatography technology, PMID 19150432; affinity chromatography technology, PMID 15989957; affinity chromatography technology, PMID 21507240
MCL1 interacts with Bax (physical association). coimmunoprecipitation, myelocytic leukemia cell line, PMID 14766748
Phosphorylation of MCL1 by PIN1 (phosphorylation; PIN1 as enzyme, MCL1 as enzyme target). gst pull down, kidney cell line, PMID 17670986
Phosphorylation of MCL1 by MAPK10 (phosphorylation; MAPK10 as enzyme, MCL1 as enzyme target). in-gel kinase assay, kidney cell line, PMID 17670986
Phosphorylation of MCL1 by MAPK9 (phosphorylation; MAPK9 as enzyme, MCL1 as enzyme target). in-gel kinase assay, kidney cell line, PMID 17670986
Phosphorylation of MCL1 by MAPK8 (phosphorylation; MAPK8 as enzyme, MCL1 as enzyme target). in-gel kinase assay, kidney cell line, PMID 17670986
STAT3 interacts with MCL1 (physical association; MCL1 dna). chromatin immunoprecipitation assay, glioblastoma cell line, PMID 15805299